S1a-S2a:*-C1b:C5a-C5a
KEGG reaction class RC03225 (atom-type changes at the reaction centre, the different atoms and the matched atoms)

Substrate-product pairs
Pyridinium-3,5-bisthiocarboxylate mononucleotide / [Protein]-S-[1-(5-O-phosphono-beta-D-ribofuranosyl)-5-(sulfanylcarbonyl)pyridin-1-ium-3-carbonyl]-L-cysteine
Thiocarboxy-[sulfur-carrier protein] / [Sulfur-carrier protein]-Gly-NH-CH2-C(O)-S-L-cysteine

Reactions
[Protein]-S-[1-(5-O-phosphono-beta-D-ribofuranosyl)-5-(sulfanylcarbonyl)pyridin-1-ium-3-carbonyl]-L-cysteine <=> [Protein]-dehydroalanine + Pyridinium-3,5-bisthiocarboxylate mononucleotide (R12065)
O-Phospho-L-serine + Thiocarboxy-[sulfur-carrier protein] <=> [Sulfur-carrier protein]-Gly-NH-CH2-C(O)-S-L-cysteine + Orthophosphate (R10610)

Orthologs
cysteine-dependent pyridinium-3,5-bisthiocarboxylic acid mononucleotide synthase [EC:4.4.1.37 4.4.1.45] (K06864)
[CysO sulfur-carrier protein]-thiocarboxylate-dependent cysteine synthase [EC:2.5.1.113] (K21148)
